glycolysis II (from fructose 6-phosphate)

Organisms with evidence: Escherichia coli K-12 substr. MG1655, Streptococcus mutans
Source: MetaCyc

Identifier: PWY-5484
Pathway class: Glycolysis
Part of: superpathway of hexitol degradation (bacteria); superpathway of N-acetylneuraminate degradation; hexitol fermentation to lactate, formate, ethanol and acetate; superpathway of anaerobic sucrose degradation
Linked pathways: β-D-glucose 6-phosphate -> an [HPr protein]-Nπ-phospho-L-histidine + D-glucopyranose [out] => D-glucopyranose 6-phosphate + an [HPr]-L-histidine; pyruvate -> pyruvate decarboxylation to acetyl CoA I -> Amino Acid Biosynthesis; β-D-fructofuranose 6-phosphate -> D-allose degradation -> D-mannose degradation I -> D-sorbitol degradation II
Expected taxonomic range: Eukaryota; Bacteria; Archaea
References: PMID 15987839

Summary:
General Background

Glycolysis, which was first studied as a pathway for the utilization of glucose, is one of the major pathways of central metabolism, the other two being the pentose phosphate pathway and the TCA cycle. Glycolysis is essential under all conditions of growth, because it produces six of the 13 precursor metabolites that are the starting materials for the biosynthesis of building blocks for macromolecules and other needed small molecules (the six compounds are β-D-glucose 6-phosphate, β-D-fructofuranose 6-phosphate, glycerone phosphate, 3-phospho-D-glycerate, phosphoenolpyruvate, and pyruvate). Glycolysis can be found, if at least in part, in almost all organisms.

Even though glycolysis is often described starting with glucose, other hexoses (e.g. fructose) can also serve as input (as its name implies - glycose is a general term for simple sugars).

Glycolysis has evolved to fulfill two essential functions:

i) it oxidizes hexoses to generate ATP, reductants and pyruvate, and

ii) being an amphibolic pathway (pathway that involves both catabolism and anabolism), it can reversibly produce hexoses from various low-molecular weight molecules.

Because various degradation pathways feed into glycolysis at many different points, glycolysis or portions of it run in the forward or reverse direction, depending on the carbon source being utilized, in order to satisfy the cell's need for precursor metabolites and energy. This switching of direction is possible because all but two of the enzymatic reactions comprising glycolysis are reversible, and the conversions catalyzed by the two exceptions are rendered functionally reversible by other enzymes (fructose-1,6-bisphosphatase and phosphoenolpyruvate synthetase) that catalyze different irreversible reactions flowing in the opposite direction.

About This Pathway

The standard glycolysis pathway (glycolysis I (from glucose 6-phosphate)) depicts the sugar input into the pathway as glucose. However, the glycolysis pathway is utilized for the degradation of many different types of sugars.

This partial depiction of the glycolysis pathway is used with substrates other than glucose, such as D-allose, L-sorbopyranose, D-mannitol, D-sorbitol, D-mannose and sucrose, which are processed into β-D-fructofuranose 6-phosphate. D-fructose 6-phosphate enters glycolysis and is processed to the end product pyruvate, which is often fermented further into fermentation products such as ethanol, lactate and acetate.

Reaction steps:
1. β-D-fructose 1,6-bisphosphate + H2O => β-D-fructofuranose 6-phosphate + phosphate (EC 3.1.3.11; F16BDEPHOS-RXN)
   enzyme: fructose-1,6-bisphosphatase [Arabidopsis thaliana], encoded by FINS1 (At1g43670); located in cytoplasm, nucleus
   enzyme: fructose-1,6-bisphosphatase [Escherichia coli], encoded by fbp (b4232); cofactors: Mg2+; activated by sulfate, citrate, phosphoenolpyruvate; inhibited by β-D-glucose 6-phosphate, β-D-fructose 2,6-bisphosphate (competitive), phosphoenolpyruvate, AMP (noncompetitive); located in cytosol
   enzyme: fructose-1,6-bisphosphatase [Homo sapiens], encoded by FBP1 (P09467), FBP2 (O00757)
   enzyme: fructose 1,6-bisphosphatase [Synechocystis sp. PCC 6803], encoded by slr2094; inhibited by AMP
   enzyme: fructose-1,6-bisphosphatase [Escherichia coli], encoded by glpX (b3925); cofactors: Mn2+; activated by phosphoenolpyruvate; inhibited by phosphate (competitive), ADP, Li+; located in cytosol
   enzyme: fructose 1,6-bisphosphatase [Arabidopsis thaliana], encoded by HCEF1 (At3g54050); located in chloroplast stroma, chloroplast
   enzyme: fructose-1,6-biphosphate phosphatase [Escherichia coli], encoded by phoA (b0383); located in periplasm (sensu Gram-negative Bacteria)
   enzyme: fructose 1,6-bisphosphatase [Escherichia coli], encoded by ybhA (b0766); cofactors: Mg2+; located in cytosol
   enzyme: fructose-1,6-bisphosphatase [Escherichia coli], encoded by yggF (b2930); cofactors: Mn2+; activated by L-dithiothreitol; inhibited by phosphate, Li+, potassium chloride, ATP; located in cytosol
   enzyme: fructose 1,6-bisphosphatase [Synechocystis sp. PCC 6803], encoded by fbp (slr0952)
   follows step 2
2. ATP + β-D-fructofuranose 6-phosphate => H+ + ADP + β-D-fructose 1,6-bisphosphate (EC 2.7.1.11; 6PFRUCTPHOS-RXN)
   enzyme: 6-phosphofructose kinase [Escherichia coli], encoded by pfkA (Z5460)
   enzyme: 6-phosphofructokinase, gene not recorded (protein cytosolic 6-phosphofructokinase); inhibited by ATP
   enzyme: 6-phosphofructokinase [Homo sapiens], encoded by PFKP (Q01813), PFKM (P08237), PFKL (P17858); located in cytosol
   enzyme: 6-phosphofructokinase, gene not recorded (protein 6-phosphofructokinase subunit); activated by citrate (allosteric), β-D-fructofuranose 6-phosphate (allosteric); inhibited by 3-phospho-D-glycerate, phosphoenolpyruvate, 2-phospho-D-glycerate, ATP, ADP (competitive), sodium sulfate, ADP (uncompetitive)
   enzyme: phosphofructokinase [Thermotoga maritima], encoded by pfkA (TM_0209)
   enzyme: 6-phosphofructokinase, gene not recorded (protein plastidic 6-phosphofructokinase); activated by phosphate; inhibited by 2-phospho-D-glycerate, 2-phosphoglycolate, phosphoenolpyruvate, 3-phospho-D-glyceroyl phosphate, ADP
   enzyme: 6-phosphofructokinase [Mycoplasma pneumoniae], encoded by pfkA (MPN_302)
   enzyme: 6-phosphofructokinase [Escherichia coli], encoded by pfkA (b3916); cofactors: Mg2+; activated by GDP (allosteric), β-D-fructofuranose 6-phosphate, ADP (allosteric); inhibited by phosphoenolpyruvate (allosteric); located in cytosol
   enzyme: 6-phosphofructokinase, gene not recorded (protein cytosolic 6-phosphofructokinase); inhibited by 3-phospho-D-glyceroyl phosphate, 2-phosphoglycolate, ADP, phosphoenolpyruvate
   enzyme: phosphofructokinase [Saccharomyces cerevisiae], encoded by PFK1 (YGR240C) + PFK2 (YMR205C); located in cytosol, mitochondrial outer membrane, mitochondrion, cytoplasm
   enzyme: 6-phosphofructokinase [Escherichia coli], encoded by pfkB (b1723); cofactors: Mg2+; activated by PTSH-MONOMER (allosteric); inhibited by β-D-fructose 1,6-bisphosphate (competitive), phosphate, ATP (allosteric), K+; located in cytosol
   enzyme: 6-phosphofructokinase, gene not recorded (protein chloroplastic 6-phosphofructokinase); inhibited by ATP, 2-phosphoglycolate, 3-phospho-D-glycerate, 2-phospho-D-glycerate, phosphoenolpyruvate
   enzyme: 6-phosphofructokinase [Lactococcus lactis], encoded by pfkA (P0DOB6)
3. β-D-fructose 1,6-bisphosphate <=> glycerone phosphate + D-glyceraldehyde 3-phosphate (EC 4.1.2.13; F16ALDOLASE-RXN)
   enzyme: fructose-1,6-bisphosphate aldolase, gene not recorded (protein cytosolic fructose-bisphosphate aldolase)
   enzyme: D-fructose-1,6-bisphosphate D-glyceraldehyde-3-phosphate-lyase (glycerone-phosphate-forming) [Methanocaldococcus jannaschii], encoded by MJ1585
   enzyme: fructose-1,6-bisphosphate aldolase, gene not recorded (protein fructose-1,6-bisphosphate aldolase subunit); inhibited by D-ribose 5-phosphate (competitive), AMP (competitive), ADP (competitive), ATP
   enzyme: fructose bisphosphate aldolase, gene not recorded (protein fructose bisphosphate aldolase subunit); inhibited by EDTA
   enzyme: fructose-bisphosphate aldolase [Homo sapiens], encoded by ALDOC (P09972), ALDOA (P04075)
   enzyme: fructose-1,6-bisphosphate aldolase [Spinacia oleracea], encoded by FBA2 (P16096); located in chloroplast
   enzyme: fructose-1,6-bisphosphate aldolase, gene not recorded; activated by D-ribose 5-phosphate; inhibited by L-dehydro-ascorbate, phosphoenolpyruvate, D-gluconate 6-phosphate
   enzyme: fructose-bisphosphate aldolase, gene not recorded
   enzyme: fructose bisphosphate aldolase [Escherichia coli], encoded by fbaA (b2925); cofactors: Zn2+; activated by ammonium, K+; inhibited by Ni2+, EDTA; located in cell wall (sensu Gram-negative Bacteria), inner membrane (sensu Gram-negative Bacteria), cytosol
   enzyme: fructose-1,6-bisphosphate aldolase [Methanocaldococcus jannaschii], encoded by aroA' (MJ0400)
   enzyme: fructose-bisphosphate aldolase, gene not recorded; cofactors: Zn2+
   enzyme: fructose-1,6-bisphosphate aldolase [Spinacia oleracea], encoded by FBA1 (P29356); located in cytosol
   enzyme: fructose-bisphosphate aldolase [Escherichia coli], encoded by fbaB (b2097); activated by citrate; inhibited by borohydride (irreversible); located in cytosol
   enzyme: fructose-1,6-bisphosphate aldolase [Pyrococcus furiosus], encoded by fba (PF1956); activated by citrate
   enzyme: D-fructose 1,6-bisphosphate aldolase, gene not recorded (protein fructose-1,6-biphosphate aldolase); inhibited by glycerone phosphate (competitive)
   enzyme: fructose-bisphosphate aldolase [Mycoplasma pneumoniae], encoded by fba (MPN_025)
   enzyme: fructose-bisphosphate aldolase [Homo sapiens], encoded by ALDOB (P05062); located in cytoplasm
   enzyme: fructose-bisphosphate aldolase [Enterococcus faecalis], encoded by fba
   enzyme: fructose-bisphosphate aldolase [Synechocystis sp. PCC 6803], encoded by fbaA (sll0018), fbaB (slr0943)
4. glycerone phosphate <=> D-glyceraldehyde 3-phosphate (EC 5.3.1.1; TRIOSEPISOMERIZATION-RXN)
   enzyme: triosephosphate isomerase [Lactococcus lactis], encoded by tpiA (LL1134)
   enzyme: D-glyceraldehyde-3-phosphate aldose-ketose-isomerase [Methanocaldococcus jannaschii], encoded by tpiA (MJ1528)
   enzyme: triosephosphate isomerase [Lactobacillus delbrueckii], encoded by tpiA (O32757)
   enzyme: triose phosphate isomerase, gene not recorded (protein cytosolic triose phosphate isomerase); inhibited by β-D-fructose 1,6-bisphosphate, 2-phosphoglycolate, succinate, ATP, citrate, 2-phospho-D-glycerate (competitive), 2,3-diphospho-D-glycerate (competitive), β-D-glucose 6-phosphate, β-D-fructofuranose 6-phosphate, 3-phospho-D-glycerate (competitive), α-D-glucopyranose 1-phosphate, phosphoenolpyruvate (competitive), chloroacetol-phosphate (irreversible)
   enzyme: triosephosphate isomerase [Methanothermobacter thermautotrophicus], encoded by tpiA (MTH_1041)
   enzyme: triosephosphate isomerase [Thermotoga maritima], encoded by pgk (TM_0689); located in cytosol
   enzyme: triosephosphate isomerase [Synechocystis sp. PCC 6803], encoded by tpiA (Q95554)
   enzyme: triosephosphate isomerase [Homo sapiens], encoded by TPI1 (P60174)
   enzyme: triose phosphate isomerase [Pyrococcus woesei], encoded by tpiA (P62003)
   enzyme: triosephosphate isomerase [Mycoplasma pneumoniae], encoded by tpiA (MPN_629)
   enzyme: triosephosphate isomerase, gene not recorded (protein cytosolic triosephosphate isomerase); inhibited by iodoacetate, arsenate (competitive), 2-phosphoglycolate (competitive), copper sulfate, p-hydroxymercuribenzoate
   enzyme: triose-phosphate isomerase [Arabidopsis thaliana], encoded by CTIMC (At3g55440); inhibited by glutathione disulfide
   enzyme: triosephosphate isomerase, gene not recorded (protein plastidic triosephosphate isomerase); inhibited by p-hydroxymercuribenzoate, copper sulfate, iodoacetate, arsenate (competitive), 2-phospho-D-glycerate (competitive)
   enzyme: triose-phosphate isomerase [Escherichia coli], encoded by tpiA (b3919); inhibited by 2-phosphoglycolate (competitive); located in cytosol
5. D-glyceraldehyde 3-phosphate + phosphate + NAD+ <=> H+ + 3-phospho-D-glyceroyl phosphate + NADH (EC 1.2.1.12; GAPOXNPHOSPHN-RXN)
   enzyme: glyceraldehyde-3-phosphate dehydrogenase [Thermotoga maritima], encoded by gap (TM_0688); inhibited by L-glyceraldehyde 3-phosphate (allosteric), arsenate (allosteric), D-glyceraldehyde 3-phosphate (allosteric); located in cytosol
   enzyme: NAD-dependent glyceraldehyde-3-phosphate dehydrogenase [Pinus sylvestris], encoded by GapCp1 (O65876); located in chloroplast
   enzyme: glyceraldehyde-3-phosphate dehydrogenase [Mycoplasma pneumoniae], encoded by gapA (MPN_430); located in cytosol
   enzyme: glyceraldehyde 3-phosphate dehydrogenase [Arabidopsis thaliana], encoded by GapA-1 (At3g26650)
   enzyme: NAD+-dependent glyceraldehyde-3-phosphate dehydrogenase [Streptococcus mutans], encoded by gapC (Q8DVV3); inhibited by NADH (competitive), β-D-fructose 1,6-bisphosphate (competitive), cyclic-AMP (competitive), AMP (competitive), ADP (competitive), ATP (competitive), phosphoenolpyruvate (noncompetitive)
   enzyme: glyceraldehyde 3-phosphate dehydrogenase [Solanum tuberosum], encoded by GAPC (Q8LK04)
   enzyme: glyceraldehyde-3-phosphate dehydrogenase, gene not recorded (protein GAP)
   enzyme: glyceraldehyde-3-phosphate dehydrogenase [Lactobacillus delbrueckii], encoded by gap (O32755)
   enzyme: glyceraldehyde-3-phosphate dehydrogenase [Escherichia coli], encoded by gapA (b1779); activated by arsenate; inhibited by iodoacetate; located in cytosol
   enzyme: glyceraldehyde 3-phosphate dehydrogenase, gene not recorded (protein glyceraldehyde 3-phosphate dehydrogenase subunit); inhibited by Cu2+, Hg2+, p-chloromercuribenzoate, iodoacetamide
   enzyme: glyceraldehyde-3-phosphate dehydrogenase [Ogataea angusta], encoded by GPD (HPODL_04957)
   enzyme: glyceraldehyde-3-phosphate dehydrogenase [Homo sapiens], encoded by GAPDHS (HSD-35)
   enzyme: NAD-dependent glyceraldehyde-3-phosphate dehydrogenase, gene not recorded; inhibited by NADH (competitive), 2,3-diphospho-D-glycerate (competitive)
   enzyme: glyceraldehyde-3-phosphate dehydrogenase [Homo sapiens], encoded by GAPDH (CDABP0047); located in cytoplasm
   enzyme: glyceraldehyde-3-phosphate dehydrogenase [Bacillus coagulans], encoded by gap
   follows step 3
6. 3-phospho-D-glyceroyl phosphate + ADP <=> 3-phospho-D-glycerate + ATP (EC 2.7.2.3; PHOSGLYPHOS-RXN)
   enzyme: phosphoglycerate kinase [Homo sapiens], encoded by PGK2 (P07205); located in cytosol
   enzyme: phosphoglycerate kinase [Escherichia coli], encoded by pgk (b2926); cofactors: Mg2+; located in cytosol
   enzyme: phosphoglycerate kinase [Candida boidinii], encoded by PGK (Q5KTR2)
   enzyme: phosphoglycerate kinase [Thermotoga maritima], encoded by pgk (TM_0689); located in cytosol
   enzyme: 3-phosphoglycerate kinase, gene not recorded (protein cytosolic 3-phosphoglycerate kinase); inhibited by ATP
   enzyme: phosphoglycerate kinase [Mycoplasma pneumoniae], encoded by pgk (MPN_429); located in cytosol
   enzyme: phosphoglycerate kinase [Homo sapiens], encoded by PGK1 (MIG10)
   enzyme: 3-phosphoglycerate kinase [Spinacia oleracea], encoded by PGK1 (P29409); inhibited by ATP; located in chloroplast
   enzyme: phosphoglycerate kinase [Lactobacillus delbrueckii], encoded by pgk (O32756)
   enzyme: phosphoglycerate kinase [Synechocystis sp. PCC 6803], encoded by pgk; located in cytosol
7. 3-phospho-D-glycerate <=> 2-phospho-D-glycerate (EC 5.4.2.11; RXN-15513)
   enzyme: 2,3-bisphosphoglycerate-dependent phosphoglycerate mutase [Saccharomyces cerevisiae], encoded by GPM1 (YKL152C); cofactors: 2,3-diphospho-D-glycerate
   enzyme: 2,3-bisphosphoglycerate-dependent phosphoglycerate mutase [Homo sapiens], encoded by BPGM (P07738), PGAM2 (P15259); cofactors: 2,3-diphospho-D-glycerate
   enzyme: 2,3-bisphosphoglycerate-dependent phosphoglycerate mutase [Homo sapiens], encoded by PGAM1 (CDABP0006); cofactors: 2,3-diphospho-D-glycerate; located in cytosol
   enzyme: phosphoglycerate mutase [Escherichia coli], encoded by gpmA (b0755); cofactors: 2,3-diphospho-D-glycerate; inhibited by vanadate, phosphate, K+; located in cytosol
   enzyme: 2,3-bisphosphoglycerate-dependent phosphoglycerate mutase [Thermotoga maritima], encoded by apgM (TM_1774); cofactors: 2,3-diphospho-D-glycerate
8. 3-phospho-D-glycerate <=> 2-phospho-D-glycerate (EC 5.4.2.12; 3PGAREARR-RXN)
   enzyme: 2,3-bisphosphoglycerate-independent phosphoglycerate mutase [Escherichia coli], encoded by gpmM (b3612); cofactors: Mn2+; located in cytosol
   enzyme: 2,3-bisphosphoglycerate-independent phosphoglycerate mutase [Mycoplasma pneumoniae], encoded by pgmI (MPN_628)
   enzyme: phosphoglycerate mutase [Methanothermobacter thermautotrophicus], encoded by apgM1 (MTH_1591), apgM2 (MTH_418)
   enzyme: 2,3-bisphosphoglycerate-independent phosphoglycerate mutase [Methanocaldococcus jannaschii], encoded by apgM1 (MJ1612); activated by Mg2+ (allosteric)
   enzyme: 2,3-bisphosphoglycerate-dependent phosphoglycerate mutase [Zea mays], encoded by PGAM-i (P30792); located in cytosol
   enzyme: phosphoglycerate mutase [Synechococcus elongatus], encoded by pgam1 (Q31R02)
   enzyme: 2,3-bisphosphoglycerate-independent phosphoglycerate mutase [Pyrococcus furiosus], encoded by pgm
   follows step 6
9. 2-phospho-D-glycerate <=> phosphoenolpyruvate + H2O (EC 4.2.1.11; 2PGADEHYDRAT-RXN)
   enzyme: phosphoglycerate enolase [Homo sapiens], encoded by ENO2 (P09104), ENO3 (P13929), ENO1 (P06733); located in cytosol
   enzyme: enolase [Pyrococcus furiosus], encoded by eno (PF0215); cofactors: Mn2+, Mg2+; inhibited by citrate (competitive), D-threo-isocitrate
   enzyme: enolase [Saccharomyces cerevisiae], encoded by ENO2 (YHR174W)
   enzyme: enolase, gene not recorded (protein cytosolic enolase); activated by Mg2+; inhibited by diphosphate (competitive), Ni2+ (competitive), 2-phosphoglycolate (competitive), fluoride, Ca2+ (noncompetitive)
   enzyme: enolase, gene not recorded (protein Eno); cofactors: Mg2+; inhibited by phosphate (competitive), fluoride (competitive)
   enzyme: enolase [Hevea brasiliensis], encoded by ENO1 (Q9LEJ0)
   enzyme: enolase [Synechococcus elongatus], encoded by eno (Synpcc7942_0639)
   enzyme: enolase, gene not recorded
   enzyme: phosphopyruvate hydratase [Methanothermobacter thermautotrophicus], encoded by eno (MTH_43)
   enzyme: enolase [Escherichia coli], encoded by eno (b2779); cofactors: Mg2+; inhibited by fluoride; located in cytosol, extracellular space, cytoskeleton
   enzyme: enolase [Streptococcus mutans], encoded by eno (SMU_1247); activated by Mg2+ (allosteric); inhibited by fluoride (competitive), fluoride (noncompetitive), acidulated phosphate fluoride (competitive)
   enzyme: enolase [Mycoplasma pneumoniae], encoded by eno (MPN_606)
   enzyme: enolase [Lactobacillus plantarum], encoded by eno (Q5NJY7)
   enzyme: enolase [Arabidopsis thaliana], encoded by LOC2 (At2g36530); located in cytoplasm
   enzyme: enolase, gene not recorded (protein plastidic enolase); activated by Mg2+; inhibited by Ca2+ (competitive), 2-phosphoglycolate (competitive), diphosphate (competitive), fluoride, Ni2+ (competitive)
   enzyme: enolase [Thermotoga maritima], encoded by eno; located in cytosol
   enzyme: enolase [Methylobacterium extorquens], encoded by eno
   follows step 7
10. H2O + pyruvate + ATP <=> 2 H+ + phosphate + phosphoenolpyruvate + AMP (EC 2.7.9.2; PEPSYNTH-RXN)
   enzyme: phosphoenolpyruvate synthetase [Escherichia coli], encoded by ppsA (b1702); cofactors: Mg2+; inhibited by 2-oxoglutarate, oxalate, fluoride, phosphoenolpyruvate, oxaloacetate, AMP, ADP, p-hydroxymercuribenzoate; located in cytosol
   enzyme: phosphoenolpyruvate synthetase [Pyrococcus furiosus], encoded by ppsA (PF0043); cofactors: Ca2+
   enzyme: pyruvate, water dikinase, gene not recorded (protein pyruvate, water dikinase monomer)
   follows step 11
11. H+ + phosphoenolpyruvate + ADP => pyruvate + ATP (EC 2.7.1.40; PEPDEPHOS-RXN)
   enzyme: pyruvate kinase, gene not recorded (protein pyruvate kinase α subunit + pyruvate kinase β subunit); cofactors: K+, Mg2+; activated by D-gluconate 6-phosphate (allosteric); inhibited by oxalate, 2-oxoglutarate, citrate
   enzyme: pyruvate kinase, gene not recorded (protein pyruvate kinase subunit); activated by Co2+ (allosteric), Mn2+ (allosteric), Mg2+ (allosteric), phosphoenolpyruvate (allosteric)
   enzyme: pyruvate kinase, gene not recorded (protein pyruvate kinase subunit); cofactors: K+, Mg2+; inhibited by β-D-fructose 1,6-bisphosphate, L-glutamate (allosteric), ATP (allosteric)
   enzyme: pyruvate kinase [Escherichia coli], encoded by pykF (b1676); cofactors: K+, Mg2+; activated by Ca2+, β-D-fructose 1,6-bisphosphate (allosteric), PTSH-MONOMER (allosteric); inhibited by ATP, Ca2+, GTP, succinyl-CoA; located in cytosol
   enzyme: pyruvate kinase [Synechococcus elongatus], encoded by pyk (Q31S39)
   enzyme: pyruvate kinase, gene not recorded (protein pyruvate kinase subunit); activated by Mg2+ (allosteric), Mn2+ (allosteric), β-D-fructose 1,6-bisphosphate (allosteric), ammonium (allosteric), K+ (allosteric); inhibited by phosphate (allosteric)
   enzyme: pyruvate kinase [Lactococcus lactis], encoded by pyk (LL1332); cofactors: Mg2+; activated by β-D-fructose 1,6-bisphosphate (allosteric)
   enzyme: pyruvate kinase [Homo sapiens], encoded by PKLR (P30613)
   enzyme: pyruvate kinase, gene not recorded; cofactors: K+, Mg2+; activated by L-aspartate (allosteric); inhibited by L-glutamate (allosteric), rutin, oxalate, quercetin
   enzyme: pyruvate kinase [Escherichia coli], encoded by pykA (b1854); cofactors: K+, Mg2+; activated by D-ribose 5-phosphate, AMP (allosteric), D-glucose 6-phosphate; inhibited by phosphate (noncompetitive); located in cytosol
   enzyme: pyruvate kinase [Thermotoga maritima], encoded by pyk (TM_0208)
   enzyme: pyruvate kinase, gene not recorded (protein pyruvate kinase subunit); cofactors: K+, Mg2+; activated by L-aspartate, CMP (allosteric), GMP, AMP, phosphate, L-tryptophan, GDP, 3-phospho-D-glycerate, UDP (allosteric); inhibited by oxalate (competitive), ATP (competitive), fumarate, ATP (noncompetitive), oxalate (noncompetitive), Ni2+, Ca2+, citrate
   enzyme: pyruvate kinase [Homo sapiens], encoded by PKM2 (P14618); located in cytosol
   enzyme: pyruvate kinase, gene not recorded
   enzyme: pyruvate kinase, gene not recorded; cofactors: Mn2+, Mg2+; activated by glucose-1,6-bisphosphate, β-D-fructose 1,6-bisphosphate, cyclic-AMP; inhibited by ADP, ATP, L-alanine (allosteric), Ca2+
   enzyme: pyruvate kinase [Thermoproteus tenax], encoded by pyk
   enzyme: pyruvate kinase [Pyrococcus furiosus], encoded by PF1188
   enzyme: pyruvate kinase [Streptococcus sanguinis], encoded by pykF
   follows step 9

Genes (68): FINS1, fbp, FBP1, slr2094, FBP2, glpX, HCEF1, phoA, ybhA, yggF, pfkA, PFKP, PFKM, PFK1, PFK2, pfkB, PFKL, MJ1585, ALDOC, FBA2, ALDOA, fbaA, aroA', FBA1, fbaB, fba, ALDOB, tpiA, pgk, TPI1, CTIMC, gap, GapCp1, gapA, GapA-1, gapC, GAPC, GPD, GAPDHS, GAPDH, PGK2, PGK, PGK1, GPM1, BPGM, PGAM1, gpmA, apgM, PGAM2, gpmM, pgmI, apgM1, PGAM-i, apgM2, pgam1, pgm, ENO2, eno, ENO1, ENO3, LOC2, ppsA, pykF, pyk, PKLR, pykA, PKM2, PF1188
